MNXR117981: reaction in the MetaNetX namespace

Reaction: malonyl-CoA + a reduced two electron carrier + an acyl-[acyl-carrier protein] = 2 CO2 + CoA + a soluble [acyl-carrier protein] + a terminal olefin + Acceptor
Not balanced or not checked.
Compounds:
- malonyl-CoA (MNXM1106093; chebi:57384), C24H33N7O19P3S, charge -5, SMILES CC(C)(COP(=O)([O-])OP(=O)([O-])OC[C@H]1O[C@@H](N2C=NC3=C2N=CN=C3N)[C@H](O)[C@@H]1OP(=O)([O-])[O-])[C@@H](O)C(=O)NCCC(=O)NCCSC(=O)CC(=O)[O-]
- a reduced two electron carrier (MNXM36; metacycM:Donor-H2), H4*, charge 0, SMILES [H][*]([H])([H])[H]
- an acyl-[acyl-carrier protein] (MNXM729093; metacycM:ACYL-ACP), C15H24N3O9PS*3, charge -1, SMILES [*]N[C@@H](COP(=O)([O-])OCC(C)(C)[C@@H](O)C(=O)NCCC(=O)NCCSC([*])=O)C([*])=O
- CO2 (MNXM13; chebi:16526), CO2, charge 0, SMILES O=C=O
- CoA (MNXM727276; chebi:57287), C21H32N7O16P3S, charge -4, SMILES CC(C)(COP(=O)([O-])OP(=O)([O-])OC[C@H]1O[C@@H](N2C=NC3=C2N=CN=C3N)[C@H](O)[C@@H]1OP(=O)([O-])[O-])[C@@H](O)C(=O)NCCC(=O)NCCS
- a soluble [acyl-carrier protein] (MNXM740695; metacycM:ACP), C14H25N3O8PS*2, charge -1, SMILES [*]N[C@@H](COP(=O)([O-])OCC(C)(C)[C@@H](O)C(=O)NCCC(=O)NCCS)C([*])=O
- a terminal olefin (named as in the source reaction)
- Acceptor (MNXM8975; keggC:C00028)
EC numbers: 2.3.1

The same reaction in each source database:
- MetaCyc RXN-13260: an acyl-[acyl-carrier protein] + malonyl-CoA + a reduced two electron carrier + H+ => a terminal olefin + 2 CO2 + a soluble [acyl-carrier protein] + coenzyme A + an oxidized electron carrier
